An enzyme class
Reactions measured:
- O2 + Aromatic primary alcohol <-> H2O2 + Aromatic aldehyde
- O2 + Veratryl alcohol <-> H2O2 + Veratraldehyde
- O2 + Cinnamyl alcohol <-> H2O2 + Cinnamaldehyde
- O2 + 2,4-Hexadien-1-ol <-> H2O2 + 2,4-Hexadienal
- O2 + Benzyl alcohol <-> H2O2 + Benzaldehyde
- O2 + m-Fluorobenzyl alcohol <-> H2O2 + m-Fluorobenzaldehyde
- O2 + 4-Methoxybenzyl alcohol <-> H2O2 + 4-Methoxybenzaldehyde
- O2 + 3-Chloro-4-methoxybenzyl alcohol <-> H2O2 + 3-Chloro-4-methoxybenzaldehyde
- O2 + 3-Chlorobenzyl alcohol <-> H2O2 + 3-Chlorobenzaldehyde
- O2 + 4-Hydroxymethylbenzoic acid <-> H2O2 + 4-Acetylbenzoic acid
- O2 + p-Fluorobenzyl alcohol <-> H2O2 + p-Fluorobenzaldehyde
- O2 + 3-Methoxybenzyl alcohol <-> H2O2 + 3-Methoxybenzaldehyde
- O2 + Isovanillyl alcohol <-> H2O2 + Isovanillaldehyde
- O2 + p-Chlorobenzyl alcohol <-> H2O2 + 4-Chlorobenzaldehyde

EC 1.1.3.7, aryl-alcohol oxidase (SABIO-RK enzyme)
Other names: aryl-alcohol:oxygen oxidoreductase; aryl alcohol oxidase; veratryl alcohol oxidase; arom. alcohol oxidase
Class: Oxidoreductases > Acting on the CH-OH group of donors > With oxygen as acceptor